Regulon: FabR regulon
Species: Shewanella baltica OS155
Database: RegPrecise 3
Biological process: Fatty acid biosynthesis
Effector: Unsaturated acyl-ACP; Unsaturated acyl-CoA
Regulator family: TetR
Regulator locus tag: Sbal_4180
Regulog: FabR - Shewanellaceae
Regulator type: Transcription factor
Regulation mode: repressor
Size: 7 genes in 7 operons
Method: comparative genomics reconstruction; positions are relative to the first gene's start codon

Regulated operons:
Operon hylII
  Site: AGCTTACAAGTGTACGCT at -85 (score 6.3)
  hylII (Sbal_2325): COG1272: Predicted membrane protein hemolysin III homolog
Operon OLE1
  Site: AGCTTACAGATGTACGCT at -43 (score 6.2)
  OLE1 (Sbal_4181): Fatty acid desaturase (EC 1.14.19.1)
Operon lcfE
  Site: GCGGTACACTTGTAAGCT at -34 (score 4.8)
  lcfE (Sbal_4274): Long-chain-fatty-acid--CoA ligase (EC 6.2.1.3)
Operon fadL
  Site: AGCGCACACTTGTGCGCT at -327 (score 5.3)
  fadL (Sbal_2771): Long-chain fatty acid transport protein
Operon plsC
  Site: AGCTTACAGATGTAAACA at -80 (score 4.9)
  plsC (Sbal_0529): 1-acyl-sn-glycerol-3-phosphate acyltransferase (EC 2.3.1.51)
Operon fabR
  Site: AGCGTACATCTGTAAGCT at -119 (score 6.2)
  fabR (Sbal_4180): Unsaturated fatty acid biosythesis repressor FabR, TetR family
Operon fabA
  Site: AGCTTACACGTGTTCGCT at -54 (score 6.3)
  fabA (Sbal_2565): 3-hydroxydecanoyl-[acyl-carrier-protein] dehydratase (EC 4.2.1.60)
